Organism: Homo sapiens

Steps, following the curated links (steps without a link are placed after those that make their inputs):

(1) iE-DAP elicits a NOD1 response
Equation: NOD1 + iE-DAP => NOD1:iE-DAP
Location: cytosol
Early studies suggested that NOD1 and NOD2 responded to lipopolysaccharides (LPS), but this was later shown to be due to contamination of LPS with bacterial peptidoglycans (PGNs), the true elicitor for NODs. It is generally believed that PGNs bind NOD1 though this remains to be formally demonstrated. NOD1 senses PGN moieties with a minimal dipeptide structure of D-gamma-glutamyl-meso-diaminopimelic acid (iE-DAP), which is unique to PGN structures from all Gram-negative bacteria and certain Gram-positive bacteria, including the genus Listeria and Bacillus. Attachment of acyl residues enhances NOD1 stimulation several hundred fold, possibly by facilitating PGN entry into the cell (Hasegawa et al. 2007).
Where:
  iE-DAP = gamma-D-glutamyl-meso-diaminopimelic acid
  NOD1:iE-DAP = complex of NOD1, iE-DAP
Evidence (PubMed): 17322292, 12796777, 12791997
Followed by: step 2

(2) Activated NOD1 oligomerizes
Equation: 6 NOD1:iE-DAP => NOD1:iE-DAP oligomer
Location: cytosol
NOD1 is activated by iE-DAP in a LRR domain dependent manner. The LRR domain has a negative influence on NOD1 self-association (Inohara et al. 2000); binding of iE-DAP likely causes conformational changes that free the NACHT domain, allowing oligomerization and subsequent association of other proteins. Coimmunoprecipitation experiments demonstrate that NOD1 can interact with itself (Inohara et al. 1999) via the NACHT domain (Inohara et al. 2000). NACHT domains are part of the AAA+ domain family. Members of this family form hexamers or heptamers. Based on this observation, NOD1 and NOD2 are believed to form oligomers of this size (Martinon & Tschopp, 2005).
Where:
  NOD1:iE-DAP oligomer = complex of 6 NOD1:iE-DAP
Evidence (PubMed): 15967716, 10880512, 10329646
Followed by: step 3, step 6

(3) NOD1 induced apoptosis is mediated by RIP2 and CARD8
Equation: NOD1:iE-DAP + Long prodomain caspases => NOD1:iE-DAP:Long prodomain caspases
Location: cytosol
NOD1 was found to coimmunoprecipitate with several procaspases containing long prodomains with CARDs or DEDs, including caspase-1, caspase-2, caspase-4, caspase-8, and caspase-9, but not those with short prodomains like caspase-3 or caspase-7. Deletions of caspase-9 determined that the CARD domain was required for this interaction (Inohara et al. 1999). More recently, NOD1 activation of apoptosis was shown to require the RIP2-dependent activation of caspase-8, this effect being inhibited by CASP8 and FADD-like apoptosis regulator, also called FLICE-inhibitory protein, FLIP or CLARP (da Silva Correia et al. 2007), which is a specific inhibitor of caspase-8 (Irmler et al. 1997).
Where:
  Long prodomain caspases = any of CASP8(1-479), CASP1(1-404), CASP9(1-416), CASP2(2-452), CASP4(?-377)
  NOD1:iE-DAP:Long prodomain caspases = complex of NOD1:iE-DAP, Long prodomain caspases
Evidence (PubMed): 17186025, 9217161, 10329646

(4) MDP elicits a NOD2 response
Equation: MDP + NOD2 => MDP:NOD2
Location: cytosol
Muramyl dipeptide (MDP) is an essential structural component of bacterial peptidoglycan (PGN) and the minimal elicitor recognized by NOD2. As MDP is present in nearly all bacteria NOD2 is a general sensor of bacteria. NOD2 has additionally been reported to respond to ssRNA (Sabbah et al. 2009) and play a role in T cell activation (Shaw et al. 2011).
Where:
  MDP = muramyl dipeptide
  MDP:NOD2 = complex of MDP, NOD2
Evidence (PubMed): 12527755, 21251876, 19701189, 12514169
Followed by: step 5

(5) Activated NOD2 oligomerizes
Equation: 6 MDP:NOD2 => MDP:NOD2 oligomer
Location: cytosol
NOD2 is activated by MDP in a LRR domain dependent manner. Based on studies of NOD1 activation and structural data from the NLR-related scaffold Apaf-1, the LRR domain is believed to have a negative influence on NOD2 self-association (Inohara et al. 2000, Riedl & Salvesen 2007); binding of MDP is believed to cause conformational changes that free the NACHT domain, allowing oligomerization and subsequent association of other proteins. Coimmunoprecipitation experiments demonstrate that NOD1 can interact with itself (Inohara et al. 1999) via the NACHT domain (Inohara et al. 2000). NACHT domains are part of the AAA+ domain family. Members of this family form hexamers or heptamers. Based on these observations, NOD2 is generally believed to form hexamers or heptamers (Martinon & Tschopp, 2005). NOD2 oliogomerization has been observed in NOD2-transfected HEK293T cells (Zhao et al. 2007).
Where:
  MDP:NOD2 oligomer = complex of 6 MDP:NOD2
Evidence (PubMed): 17377525, 15967716, 17303577, 10880512
Followed by: step 6

(6) Activated NOD oligomer recruites RIP2 (RICK)
Equation: PAMP:NOD oligomer + 6 RIPK2 => PAMP:NOD oligomer:RIP2
Location: cytosol
NOD1 and NOD2 (NOD) interact with the inflammatory kinase RIP2 (RICK) via a homophilic association between CARD domains (Inohara et al. 1999, Ogura et al. 2001). This has the effect of bringing several RIP2 molecules into close proximity, enhancing RIP2-RIP2 interactions (Inohara et al. 2000), a key step in what is termed the 'Induced Proximity Model' for NOD activation of NFkappaB. Note that though the interaction of every NOD with RIP2 is implied here this may not be required for RIP2 activation. RIP2 recruitment leads to subsequent activation of NFkappaB. The kinase activity of RIP2 was initially described as not required (Inohara et al. 2000) but subsequently suggested to be involved in determining signal strength (Windheim et al. 2007) and recently found to be essential for maintaining RIP2 stability and it's role in mediating NOD signaling (Nembrini et al. 2009).
Where:
  PAMP:NOD oligomer = any of NOD1:iE-DAP oligomer, MDP:NOD2 oligomer
  PAMP:NOD oligomer:RIP2 = complex of 6 RIPK2, PAMP:NOD oligomer
Evidence (PubMed): 17348859, 19473975, 10224040, 10880512, 11087742, 10329646
Followed by: step 16, step 13, step 7

(7) RIP2 is K63 polyubiquitinated
Equation: PAMP:NOD oligomer:RIP2:NEMO + 6 K63polyUb => PAMP:NOD oligomer:K63-polyUb-RIP2:NEMO
Location: cytosol
Catalysed by: RIP2 ubiquitin ligases, ubiquitin-like protein transferase activity
The close physical proximity of RIP2 proteins that results from NOD oligomerization triggers the conjugation of lysine (K)-63 linked polyubiquitin chains onto RIP2. Ubiquitination at K209 within the kinase domain was required for subsequent NFkappaB signaling (Hasegawa et al. 2008). The identity of the ubiquitin ligase responsible is an open question, with several candidates capable of RIP2 ubiquitination. TRAF6 has been reported as the ubiquitin ligase responsible (Yang et al. 2007) but subsequent reports suggest it is not responsible (see Tao et al. 2009 and Bertrand et al. 2009). Other candidates include the HECT-domain containing E3 ubiquitin ligase ITCH, which is able to K63 ubiquitinate RIP2 (at an undetermined site that is not K209) and is required for optimal NOD2:RIP2-induced p38 and JNK activation, while inhibiting NOD2:RIP2-induced NFkappaB activation (Tao et al. 2009). The Baculoviral IAP repeat-containing proteins (Birc/cIAP) 2 and 3 have also been shown capable of RIP2 ubiquitination and required for NOD2 signaling (Bertrand et al. 2009). It has been suggested that ITCH and a K209 E3 ligase compete for ubiquitination of RIP2, so that a subset of RIP2 becomes ubiquitinated on K209 to stimulate NEMO ubiquitination and subsequent NFkappaB activation while a second subset of RIP2 is polyubiquitinated by ITCH to activate JNK and p38 signaling (Tao et al. 2009).
Where:
  PAMP:NOD oligomer:RIP2:NEMO = complex of PAMP:NOD oligomer:RIP2, IKBKG
  PAMP:NOD oligomer:K63-polyUb-RIP2:NEMO = complex of PAMP:NOD oligomer:K63-Ub-RIP2, IKBKG
  PAMP:NOD oligomer:K63-Ub-RIP2 = complex of PAMP:NOD oligomer, 6 Ub-209-RIPK2
  Ub-209-RIPK2: with ubiquitinylated lysine at 209
  RIP2 ubiquitin ligases = any of ITCH, TRAF6 E3/E2 ubiquitin ligase complex, BIRC3, BIRC2
  TRAF6 E3/E2 ubiquitin ligase complex = complex of UBE2N:UBE2V1, TRAF6
  UBE2N:UBE2V1 = complex of UBE2V1, UBE2N(1-152)
Evidence (PubMed): 17562858, 18079694, 19464198, 17947236, 19592251
Followed by: step 12, step 8

(8) K63 polyubiquitinated RIP2 associates with the TAK1 complex
Equation: TAK1 complex [plasma membrane] + PAMP:NOD oligomer:K63-polyUb-RIP2:NEMO [cytosol] => PAMP:NOD oligomer:K63-polyUb-RIP2:NEMO:TAK1 complex [plasma membrane]
K63-polyubiquitinated RIP2 is able to recruit the components of the TAK1 complex, which consists of TAK1, TAB1 and TAB2.
Where:
  TAK1 complex = complex of TAB2,TAB3, TAB1, MAP3K7
  TAB2,TAB3 = any of TAB2, TAB3
  PAMP:NOD oligomer:K63-polyUb-RIP2:NEMO:TAK1 complex = complex of TAK1 complex, PAMP:NOD oligomer:K63-polyUb-RIP2:NEMO
Evidence (PubMed): 18079694
Followed by: step 9
Leads on, in another pathway, to: TAK1 is activated within the TAK1 complex

(9) TAK1 is activated
Equation: PAMP:NOD oligomer:K63-polyUb-RIP2:NEMO:TAK1 complex [plasma membrane] => PAMP:NOD oligomer:K63-polyUb-RIP2:NEMO:activated TAK1 complex [cytosol]
The TAK1 complex consists of Transforming growth factor-beta (TGFB)-activated kinase (TAK1) and TAK1-binding protein 1 (TAB1), TAB2 and TAB3. TAK1 requires TAB1 for its kinase activity (Shibuya et al. 1996, Sakurai et al. 2000). TAB1 promotes TAK1 autophosphorylation at the kinase activation lobe, probably through an allosteric mechanism (Brown et al. 2005, Ono et al. 2001). The TAK1 complex is regulated by polyubiquitination. Binding of TAB2 and TAB3 to Lys63-linked polyubiquitin chains leads to the activation of TAK1 by an uncertain mechanism. Binding of multiple TAK1 complexes to the same polyubiquitin chain may promote oligomerization of TAK1, facilitating TAK1 autophosphorylation and subsequent activation of its kinase activity (Kishimoto et al. 2000). The binding of TAB2/3 to polyubiquitinated TRAF6 may facilitate polyubiquitination of TAB2/3 by TRAF6 (Ishitani et al. 2003), which might result in conformational changes within the TAK1 complex that lead to TAK1 activation. Another possibility is that TAB2/3 may recruit the IKK complex by binding to ubiquitinated NEMO; polyubiquitin chains may function as a scaffold for higher order signaling complexes that allow interaction between TAK1 and IKK (Kanayama et al. 2004).
Where:
  PAMP:NOD oligomer:K63-polyUb-RIP2:NEMO:activated TAK1 complex = complex of TAK1 complex, PAMP:NOD oligomer:K63-polyUb-RIP2:NEMO
Evidence (PubMed): 15327770, 10702308, 14633987
Followed by: step 10, step 11

(10) TAK1 phosphorylates MKK6
Equation: MAP2K6 + 2 ATP => 2 ADP + p-S207,T211-MAP2K6
Location: cytosol
Catalysed by: TAK1 complex, MAP kinase kinase kinase activity (active unit: MAP3K7) (EC 2.7.11.25)
Within the TAK1 complex (TAK1 plus TAB1 and TAB2/3) activated TAK1 phosphorylates IKKB, MAPK kinase 6 (MKK6) and other MAPKs to activate the NFkappaB and MAPK signaling pathways. TAB2 within the TAK1 complex can be linked to polyubiquitinated TRAF6; current models of IL-1 signaling suggest that the TAK1 complex is linked to TRAF6, itself complexed with polyubiquitinated IRAK1 which is linked via NEMO to the IKK complex. The TAK1 complex is also essential for NOD signaling; NOD receptors bind RIP2 which recruits the TAK1 complex (Hasegawa et al. 2008).
Where:
  p-S207,T211-MAP2K6: with O-phospho-L-serine at 207, O-phospho-L-threonine at 211
Evidence (PubMed): 11460167, 18079694
Followed by: step 17
Leads on, in another pathway, to: Activation of p38 alpha/beta MAPK

(11) Activated TAK1 mediates phosphorylation of the IKK Complex
Equation: 2 ATP + CHUK:IKBKB:IKBKG => p-S177,S181-IKKB:IKKA:NEMO + 2 ADP
Location: cytosol
Catalysed by: Activated TAK complexes, protein serine/threonine kinase activity (active unit: p-T184,T187-MAP3K7) (EC 2.7.11.-)
Activators (+): N:CHUK:IKBKB:IKBKG (active unit: N dimer) | N:TAK1complex (active unit: N dimer)
In humans, the IkB kinase (IKK) complex serves as the master regulator for the activation of NF-kappa-B by various stimuli. The IKK complex contains two catalytic subunits, IKK alpha (IKKa, IKK1 or CHUK) and IKK beta (IKKb, IKK2, IKBKB) associated with a regulatory subunit NEMO (IKK gamma or IKBKG). Each catalytic IKK subunit has an N-terminal kinase domain and leucine zipper (LZ) motifs, a helix-loop-helix (HLH) and a C-terminal NEMO binding domain (NBD). IKK catalytic subunits are dimerized through their LZ motifs. In the classical or canonical NF-kappa-B pathway, the activation of the IKK complex is dependent on the phosphorylation of IKKb (IKBKB) at its activation loop and the ubiquitination of IKBKG (NEMO) (Solt et al 2009; Li et al 2002). IKKb (IKBKB) is phosphorylated at Ser177 and Ser181 (Wang et al. 2001). IKBKG (NEMO) ubiquitination by TRAF6 is required for optimal activation of the IKK kinase activity; it is unclear if NEMO subunit undergoes K63-linked or linear ubiquitination. Activated IKK complex phosphorylates IkB alpha (IkBa or NFKBIA) on Ser32 and Ser36 leading to K48-linked ubiquitination and proteasome-dependent degradation of IkB alpha. This leads to the release of active NF-kappa-B dimers.
This Reactome event shows phosphorylation of IKK beta (IKBKB) by TGF-β–activated kinase 1 (TAK1), encoded by the MAP3K7 gene. TAK1 functions downstream of receptor signaling complexes in TLR, TNF-alpha and IL-1 signaling pathways (Xu & Lei 2021). TAK1 appears to be essential for IL-1-induced NF-kappa-B activation since a specific TAK1 inhibitor (5Z)-7-oxozeaenol prevents NF-kappa-B activation in human umbilical vein endothelial cells (HUVEC) (Lammel 2020); also, it prevents NF-kappa-B-mediated TNF production in human myeloid leukaemia U937 cells (Rawlins et al. 1999). TAK1 functions through assembling the TAK1 complex consisting of the coactivators TAB1 and either TAB2 or TAB3 (Shibuya et al. 1996, Sakurai et al. 2000; Xu & Lei 2021). TAB1 promotes TAK1 autophosphorylation at the kinase activation lobe (Sakurai et al. 2000; Brown et al. 2005). The TAK1 complex is regulated by polyubiquitination. The binding of TAB2 or TAB3 to polyubiquitinated TRAF6 may facilitate polyubiquitination of TAB2, -3 by TRAF6 (Ishitani et al. 2003), which in turn results in conformational changes within the TAK1 complex. TAB2 or -3 is recruited to K63-linked polyubiquitin chains of receptor interacting protein (RIP) kinase RIP1 (RIPK1) via the Zinc finger domain of TAB2 or TAB3. RIPK1 functions as an essential component of inflammatory and immune signaling pathways. Ubiquitination of RIPK1 follows the recruitment of TRADD and TRAF2 or -5 (the latter functions as the E3 ubiquitin ligase, but also cIAP1,-2 can ubiquitinate RIPK1 as a response to TNF receptor engagement (Varfolomeev et al. 2008). The IKK complex is also recruited ubiquitin (Ub) chains via its Ub binding domain. Polyubiquitin chains may function as a scaffold for higher order signaling complexes bringing the TAK1 and IKK complexes in close proximity and allowing TAK1 to phosphorylate IKBKB (IKK2) (Kanayama et al. 2004).
The alternative (non-canonical) pathway can be activated via CD40, LTßR, BAFF, RANK, and is therefore limited to cells which express these receptors. It leads to NIK-mediated phosphorylation of IKKa (IKK1, CHUK), which phosphorylates the NFKB2 (p52) precursor p100, leading to the ubiquitin-dependent degradation of its C-terminal part (processing of p100 to the mature p52 subunit) and releasing the NFKB2:RelB complex (Sun 2017). In non-stimulated cells NIK is constitutively degraded by the cIAP1/2:TRAF2:TRAF3 Ub ligase complex; following stimulation, the complex is recruited to the respective receptor comlex where cIAPs ubiquitinates TRAF3, resulting it its degradation and stabilization of NIK. NIK then phosphorylates and activates IKK1 (CHUK), leading to the NFKB2:RelB complex activation (Sun 2017). TRAF3 deubiquitylation by OTUD7B downregulates the NIK-mediated NF-kappa-B activation. (Hu et al 2013). In addition, TAK1 has been shown to interact with NIK and with IKK2, and TAK1 can be stimulated by anti-apoptotic protein, XIAP (Hofer-Warbinek et al. 2000). XIAP is an NF-kB dependent gene, therefore its expression represents a positive regulatory circuit. NIK is also involved in the classical pathway, and is activated by TAK1 in the IL-1 signalling pathway (Ninomiya-Tsui et al. 1999) and Hemophilus influenzae-induced TLR2 signalling pathway (Shuto et al. 2001).
RNA-induced liquid phase separation of SARS-CoV-2 nucleocapsid (N) protein serves as a platform to enhance the interaction between TAK1 and IKK complexes promoting NF-kappa-B-dependent inflammatory responses (Wu Y et al. 2021).
Where:
  CHUK:IKBKB:IKBKG = complex of CHUK, IKBKG, IKBKB
  p-S177,S181-IKKB:IKKA:NEMO = complex of CHUK, p-S177,S181-IKBKB, IKBKG
  p-S177,S181-IKBKB: with O-phospho-L-serine at 177, O-phospho-L-serine at 181
  Activated TAK complexes = any of hp-IRAK1:K63polyUboligo-TRAF6:Activated TAK1 complex, PAMP:NOD oligomer:K63-polyUb-RIP2:NEMO:activated TAK1 complex, K63pUb-TRAF6:TAB1:TAB2,TAB3:free pUb:p-T-TAK1, p-IRAK2:K63-linked pUb oligo-TRAF6:free K63-linked pUb:p-TAK1complex
  hp-IRAK1:K63polyUboligo-TRAF6:Activated TAK1 complex = complex of TAK1 complex, hp-IRAK1:3xK63-polyUb-TRAF6:3xUBE2N:UBE2V1
  hp-IRAK1:3xK63-polyUb-TRAF6:3xUBE2N:UBE2V1 = complex of hp-IRAK1:K63polyUb-TRAF6, 2 K63polyUb-TRAF6, 3 UBE2N:UBE2V1
  hp-IRAK1:K63polyUb-TRAF6 = complex of p-2S,S376,T,T209,T387-IRAK1, K63polyUb-TRAF6
  p-2S,S376,T,T209,T387-IRAK1: with O-phospho-L-threonine at 387, O-phospho-L-serine at 376, O-phospho-L-threonine at 209, 2 x O-phospho-L-serine, O-phospho-L-threonine
  K63polyUb-TRAF6: with ubiquitinylated lysine at 124
  K63pUb-TRAF6:TAB1:TAB2,TAB3:free pUb:p-T-TAK1 = complex of 2 TAB2,TAB3, K63polyUb-TRAF6, 2 TAB1, 2 p-T184,T187-MAP3K7, 2 K63polyUb
  p-T184,T187-MAP3K7: with O-phospho-L-threonine at 184, O-phospho-L-threonine at 187
  p-IRAK2:K63-linked pUb oligo-TRAF6:free K63-linked pUb:p-TAK1complex = complex of p-IRAK2:K63-linked pUb oligo-TRAF6, 3 p-T184,T187-MAP3K7, 3 K63polyUb
  p-IRAK2:K63-linked pUb oligo-TRAF6 = complex of 3 K63polyUb-TRAF6, p-IRAK2
  p-IRAK2: with phosphorylated residue
  N:CHUK:IKBKB:IKBKG = complex of N dimer, CHUK:IKBKB:IKBKG
  N dimer = complex of 2 SUMO1-K62-ADPr-p-11S,2T-metR95,177-N {sumoylated lysine at 61, adenosine diphosphoribosyl (ADP-ribosyl) modified residue, O-phospho-L-serine at 188, O-phospho-L-serine at 206, O-phospho-L-serine at 176, O-phospho-L-serine at 180, O-phospho-L-serine at 184, O-phospho-L-serine at 194, O-phospho-L-threonine at 198, O-phospho-L-serine at 202, O-phospho-L-serine at 201, O-phospho-L-threonine at 205, O-phospho-L-serine at 23, O-phospho-L-serine at 79, O-phospho-L-serine at 183, omega-N-methyl-L-arginine at 95, omega-N-methyl-L-arginine at 177}
  N:TAK1complex = complex of TAK1 complex, N dimer
Evidence (PubMed): 17496917, 17047224, 8638164, 11460167, 14514672, 11438700, 16289117, 28580957, 19666475, 23334419, 33469458, 18621737, 14633987, 33895773, 10606001, 9744859, 32825714, 15327770, 10838074, 10094049, 10807933, 12221085, 20300203
Follows, from another pathway: Auto phosphorylation of TAK1 bound to p-IRAK2:pUb oligo-TRAF6: free K63 pUb:TAB1:TAB2/TAB3; CHUK, IKBKB and IKBKG form IKK complex; Phosphorylated TAK1 dissociates from the TLR3 receptor complex; Activation of TAK1 complex bound to activated TLR4 complex; Auto phosphorylation of TAK1 within the ALPK1:ADP-heptose:p-T9-TIFA:pUb-TRAF6: free K63 pUb:TAB1:TAB2/TAB3 :MAP3K7 complex
Leads on, in another pathway, to: Active IKK Complex phosphorylates NF-kappa-B inhibitor; NLRX1 binds CHUK:IKBKB:IKBKG; Active IKBKB phosphorylates NF-kappa-B inhibitor; MAP3K8 is phosphorylated; Activated IKBKB phosphorylates IRF5; IKBKB phosphorylates NFkB p105 within the NFkB p105:TPL2:ABIN2 complex; IKBKB phosphorylates TPL2 (MAP3K8) at Ser400

(12) TNFAIP3 (A20) deubiquitinates RIP2
Equation: PAMP:NOD oligomer:K63-polyUb-RIP2:NEMO => PAMP:NOD oligomer:RIP2:NEMO + 6 K63polyUb
Location: cytosol
Catalysed by: TNFAIP3, K63-linked deubiquitinase activity
The deubiquitinase A20 is a negative feedback regulator of inflammatory responses, induced by NFkappaB activation (Krikos et al. 1992) and NOD stimulation (Masumoto et al. 2006). A20 can deubiquitinate RIP2 and restricts NOD2 induced signals (Hitosumatsu et al. 2008).
Evidence (PubMed): 16418393, 18342009, 18079694, 1381359

(13) RIP2 binds NEMO
Equation: PAMP:NOD oligomer:RIP2 + IKBKG => PAMP:NOD oligomer:RIP2:NEMO
Location: cytosol
An intermediate region located between the CARD and kinase domains mediates the interaction of RIP2 with the IKK complex regulatory subunit NEMO. This interaction is presumed to link NOD1:RIP2 to the IKK complex, ultimately leading to the phosphorylation of IkappaB-alpha and the activation of NF-kappaB (Inohara et al. 2000). Although every NOD molecule in the oligomeric complex is represented as binding RIP2, binding to every member of the complex may not be required for subsequent signaling events.
Evidence (PubMed): 18079694
Followed by: step 14

(14) RIP2 induces K63-linked ubiquitination of NEMO
Equation: PAMP:NOD oligomer:RIP2:NEMO + K63polyUb => PAMP:NOD oligomer:RIP2:K63-Ub-K285-NEMO
Location: cytosol
Catalysed by: TRAF6 E3/E2 ubiquitin ligase complex, ubiquitin-protein transferase activity (EC 6.3.2.19)
RIP2 induces the K63-linked ubiquitination of NEMO at K285 and K399, positively modulating subsequent NF-kappaB activation (Abbot et al. 2007). TRAF6 E3 ligase is capable of performing this ubiquitination step when overexpressed in HEK239 cells, and this effect is blocked if RIP2 siRNA is co-transfected, but small interfering RNA (siRNA) experiments indicate that there are additional E3 ligases that can substitute for TRAF6 in NEMO ubiquitination. In addition to TRAF6, the K63-specific E2 ligase Ubc13 is required for NEMO ubiquitination suggesting a common mechanism for NEMO ubiquitination in NOD and TLR signaling.
Where:
  PAMP:NOD oligomer:RIP2:K63-Ub-K285-NEMO = complex of PAMP:NOD oligomer:RIP2, Ub-285-IKBKG
  Ub-285-IKBKG: with ubiquitinylated lysine at 285
Evidence (PubMed): 17562858
Followed by: step 15

(15) CYLD deubiquitinates NEMO
Equation: PAMP:NOD oligomer:RIP2:K63-Ub-K285-NEMO => PAMP:NOD oligomer:RIP2:NEMO + K63polyUb
Location: cytosol
Catalysed by: CYLD, K63-linked deubiquitinase activity
RIP2-induced ubiquitination of NEMO and consequent NFkappaB activation can be reversed in a dose-responsive manner by the deubiquitinase CYLD, suggesting that CYLD negatively regulates RIP2-induced NEMO ubiquitinylation.
Evidence (PubMed): 12917691, 15620648

(16) CARD9 binds RIP2 (and NOD2)
Equation: PAMP:NOD oligomer:RIP2 + CARD9 => PAMP:NOD oligomer:RIP2:CARD9
Location: cytosol
CARD9 binds RIP2 and NOD2. In addition overexpression of CARD9 strongly activates the kinases p38 and Jnk while CARD9-deficient mouse macrophages have defects in activation of p38 and Jnk but not NF-kappaB signaling, suggesting that CARD9 is involved in an NF-kappaB-independent signaling pathway (Hsu et al. 2007), but the mechanism is unclear. CARD9 is the key transducer of signals from dectin-1, the major mammalian pattern recognition receptor for the fungal component zymosan (Gross et al. 2006).
Where:
  PAMP:NOD oligomer:RIP2:CARD9 = complex of PAMP:NOD oligomer:RIP2, CARD9
Evidence (PubMed): 16862125, 17187069
Followed by: step 17

(17) Activation of p38 MAPK
Equation: p38 MAPK + 8 ATP => Phospho-p38 MAPK + 8 ADP
Location: cytosol
Catalysed by: p-S207,T211-MAP2K6, MAP kinase kinase activity (EC 2.7.12.2)
p38 MAPK has 4 representative isoforms in humans, p38 alpha (Han et al. 1993), p38-beta (Jiang et al. 1996), p38-gamma (Lechner et al. 1996) and p38-delta (Hu et al. 1999). All are activated by phosphorylation on a canonical TxY motif by the dual-specificity kinase MKK6, which displays minimal substrate selectivity amongst the p38 isoforms (Zarubin & Han, 2005). p38 alpha and gamma are also activated by MKK3.
Where:
  p38 MAPK = any of MAPK14, MAPK11, MAPK13, MAPK12
  Phospho-p38 MAPK = any of p-T180,Y182-MAPK14, p-T180,Y182-MAPK11, P-MAPK13, P-MAPK12
  p-T180,Y182-MAPK14: with O-phospho-L-threonine at 180, O4'-phospho-L-tyrosine at 182
  p-T180,Y182-MAPK11: with O-phospho-L-threonine at 180, O4'-phospho-L-tyrosine at 182
  P-MAPK13: with O-phospho-L-threonine at 180, O4'-phospho-L-tyrosine at 182
  P-MAPK12: with O-phospho-L-threonine at 183, O-phospho-L-threonine at 185
Evidence (PubMed): 8663524, 7693711, 15686620, 8633070, 10066767, 9430721

(18) AAMP binds NOD2
Equation: AAMP + NOD2 => AAMP:NOD2
Location: cytosol
AAMP (Angio-associated migratory cell protein) binds the human nucleotide-binding domain, leucine rich repeat containing (NLR) family member NOD2. The interaction involves WD40 domains 2-4 of AAMP. NOD2 is critically involved in innate immune protection against a variety of different bacterial pathogens. AAMP negatively regulates, through an unknown mechanism, NOD2-mediated NF-κB activation in HEK293T cells (Bielig et al. 2009).
Where:
  AAMP:NOD2 = complex of AAMP, NOD2
Evidence (PubMed): 19535145

Genes (32): AAMP, BIRC2, BIRC3, CARD9, CASP1, CASP2, CASP4, CASP8, CASP9, CHUK, CYLD, IKBKB, IKBKG, IRAK1, IRAK2, ITCH, MAP2K6, MAP3K7, MAPK11, MAPK12, MAPK13, MAPK14, NOD1, NOD2, RIPK2, TAB1, TAB2, TAB3, TNFAIP3, TRAF6, UBE2N, UBE2V1
Severe acute respiratory syndrome coronavirus 2 genes: N

Pathway: NOD1/2 Signaling Pathway
Reactome R-HSA-168638; GO: nucleotide-binding domain, leucine rich repeat containing receptor signaling pathway (GO:0035872)

Part of: Nucleotide-binding domain, leucine rich repeat containing receptor (NLR) signaling pathways

NOD1 is ubiquitously expressed, while NOD2 expression is restricted to monocytes, macrophages, dendritic cells, and intestinal Paneth cells (Inohara et al. 2005). NOD1 and NOD2 activation induces transcription of immune response genes, predominantly mediated by the proinflammatory transcriptional factor NFkappaB but also by AP-1 and Elk-1 (Inohara et al. 2005). NFkappaB translocates to the nucleus following release from IkappaB proteins. NOD1 and NOD2 signaling involves an interaction between their caspase-recruitment domain (CARD) and the CARD of the kinase RIPK2 (RIP2/RICK). This leads to the activation of the NFkappaB pathway and MAPK pathways (Windheim et al. 2007).
Activated NODs oligomerize via their NACHT domains, inducing physical proximity of RIP2 proteins that is believed to trigger their K63-linked polyubiquitination, facilitating recruitment of the TAK1 complex. RIP2 also recruits NEMO, bringing the TAK1 and IKK complexes into proximity, leading to NF-kappaB activation and activation of MAPK signaling. Recent studies have demonstrated that K63-linked regulatory ubiquitination of RIP2 is essential for the recruitment of TAK1 (Hasegawa et al. 2008, Hitosumatsu et al. 2008). As observed for toll-like receptor (TLR) signaling, ubiquitination can be removed by the deubiquitinating enzyme A20, thereby dampening NOD1/NOD2-induced NF-kappaB activation. NOD1 and NOD2 both induce K63-linked ubiquitination of RIP2, but NOD2-signaling appears to preferentially utilize the E3 ligase TRAF6, while TRAF2 and TRAF5 were shown to be important for NOD1-mediated signaling. In both cases, activation of NF-kappaB results in the upregulated transcription and production of inflammatory mediators.
Evidence (PubMed): 18414735, 17348859, 18928408, 18342009, 18079694, 15952891, 18585455